Ro 41-5253
Mus musculus, Comparative Toxicogenomics Database, MeSH C084904

Ro 41-5253 results in increased expression of mRNA:
- Fabp4 (PMID 17290005)

Interactions in context:
- Ro 41-5253 inhibits the reaction [4-(2-(5,6,7,8-tetrahydro-5,5,8,8-tetramethyl-2-naphthalenyl)-1-propenyl)benzoic acid results in increased expression of GJA1 protein] (PMID 16091010)
- Ro 41-5253 inhibits the reaction [beta Carotene results in increased expression of GJA1 protein] (PMID 16091010)
- [Dexamethasone co-treated with INS protein co-treated with Ro 41-5253] results in increased expression of PPARG protein (PMID 17290005)
- Ro 41-5253 inhibits the reaction [Tretinoin inhibits the reaction [TNFSF11 protein results in increased expression of NFATC1 protein]] (PMID 17291456)
- Ro 41-5253 inhibits the reaction [tributyltin inhibits the reaction [TNFSF11 protein results in increased expression of NFATC1 protein]] (PMID 17291456)
- Ro 41-5253 results in increased activity of and results in decreased expression of PPARG protein (PMID 17290005)
- Ro 41-5253 binds to and results in decreased activity of RARA protein (PMID 8838863)

Effects on cell and tissue processes:
- [Dexamethasone co-treated with INS protein co-treated with Ro 41-5253] results in increased positive regulation of fat cell differentiation, in 3T3-L1 Cells (PMID 17290005)
- [Dexamethasone co-treated with INS protein co-treated with Ro 41-5253] results in increased positive regulation of lipid storage, in 3T3-L1 Cells (PMID 17290005)
